Reaction: N(omega)-phospho-L-arginine (MNXM3663) [side 1] = N(omega)-phospho-L-arginine (MNXM3663) [side 2]
Mass and charge balanced. Transport between compartments.

The same reaction in each source database:
- BiGG: L Arginine phosphate C6H14N4O5P [model boundary] = L Arginine phosphate C6H14N4O5P [extracellular]

Names: L Arginine phosphate exchange

Source identifiers: BiGG EX_argp_e
MetaNetX MNXR142931
